A lipid-related gene of Rattus norvegicus (LIPID MAPS Proteome Database).

Summary: steroid 11-beta-monooxygenase that catalyzes steps in the biosynthesis of aldosterone, corticosterone, and 18-hydroxycorticosterone [RGD, Feb 2006]
Catalytic Activity: A steroid + 2 reduced adrenodoxin + O(2) + 2 H(+) = an 11-beta- hydroxysteroid + 2 oxidized adrenodoxin + H(2)O. {ECO:0000250 UniProtKB:P19099}.
Catalytic Activity: Corticosterone + 2 reduced adrenodoxin + O(2) + 2 H(+) = 18-hydroxycorticosterone + 2 oxidized adrenodoxin + H(2)O. {ECO:0000250 UniProtKB:P19099}.
Cofactor: Name=heme; Xref=ChEBI:CHEBI:30413; Evidence={ECO:0000250 UniProtKB:P19099};
Function: Converts 11-deoxycorticosterone into corticosterone, 18- hydroxycorticosterone, and aldosterone. Also can catalyze the conversion of 11-deoxycortisol to cortisol, 18-hydroxycortisol and cortisone.
Induction: A 12-fold increase was seen in the presence of a low sodium-high potassium diet. {ECO:0000269 PubMed:8468320}.
Similarity: Belongs to the cytochrome P450 family. {ECO:0000305}.
Subcellular Location: Mitochondrion membrane.
Tissue Specificity: Adrenal cortex.
KEGG pathways: C21-Steroid hormone biosynthesis, progesterone => corticosterone/aldosterone; C21-Steroid hormone biosynthesis, progesterone => cortisol/cortisone; Metabolic pathways; Steroid hormone biosynthesis
GO function: corticosterone 18-monooxygenase activity (IDA); heme binding (ISS); iron ion binding (IEA); steroid 11-beta-monooxygenase activity (IDA)
GO process: aldosterone biosynthetic process (IDA); C21-steroid hormone biosynthetic process (IDA); cellular response to mechanical stimulus (IEP); cellular response to nutrient (IEP); cellular response to peptide hormone stimulus (IEP); cellular response to potassium ion starvation (IEP); glucocorticoid biosynthetic process (IDA); positive regulation of blood pressure (IMP); response to drug (IEP); response to insulin (IEP); response to nutrient (IEP); response to peptide hormone (IEP); response to salt stress (IEP)
GO component: dendrite (IDA); membrane (IEA); mitochondrion (IEA)
Domains: Cytochrome P450; Cytochrome P450, conserved site; Cytochrome P450, mitochondrial

This is Cyp11b2, cytochrome P450, family 11, subfamily b, polypeptide 2 (Rattus norvegicus).